One subsystem of iECDH10B_1368, a genome-scale metabolic model of Escherichia coli str. K-12 substr. DH10B: 26 reactions and 22 genes.

1. Phosphoribosylaminoimidazole carboxylase (mutase rxn), EC 5.4.99.18
   5-amino-1-(5-phospho-D-ribosyl)imidazole-4-carboxylate <-> 5-phosphoribosyl-5-carboxyaminoimidazole  (cytosol)
   Genes: purE [ECDH10B_0479]

2. CTP synthase (glutamine), EC 6.3.4.2
   ATP + L-Glutamine + H2O + UTP -> ADP + CTP + L-Glutamate + 2 H+ + Phosphate  (cytosol)
   Genes: pyrG [ECDH10B_2947]

3. Aspartate carbamoyltransferase, EC 2.1.3.2
   L-Aspartate + Carbamoyl phosphate -> N-Carbamoyl-L-aspartate + H+ + Phosphate  (cytosol)
   Genes: (pyrI [ECDH10B_4439] and pyrB [ECDH10B_4440]) or pyrB [ECDH10B_4440]

4. Dihydroorotase, EC 3.5.2.3
   (S)-Dihydroorotate + H2O <-> N-Carbamoyl-L-aspartate + H+  (cytosol)
   Genes: pyrC [ECDH10B_1133]

5. Dihydoorotic acid dehydrogenase (quinone8)
   (S)-Dihydroorotate + Ubiquinone-8 -> Orotate + Ubiquinol-8  (cytosol)
   Genes: pyrD [ECDH10B_1015]

6. Orotate phosphoribosyltransferase, EC 2.4.2.10
   Orotidine 5'-phosphate + Diphosphate <-> Orotate + 5-Phospho-alpha-D-ribose 1-diphosphate  (cytosol)
   Genes: pyrE [ECDH10B_3824]

7. Glutamine phosphoribosyldiphosphate amidotransferase, EC 2.4.2.14
   L-Glutamine + H2O + 5-Phospho-alpha-D-ribose 1-diphosphate -> L-Glutamate + Diphosphate + 5-Phospho-beta-D-ribosylamine  (cytosol)
   Genes: purF [ECDH10B_2474]

8. Phosphoribosylglycinamide synthase, EC 6.3.4.13
   ATP + Glycine + 5-Phospho-beta-D-ribosylamine <-> ADP + N1-(5-Phospho-D-ribosyl)glycinamide + H+ + Phosphate  (cytosol)
   Genes: purD [ECDH10B_4194]

9. Phosphoribosylglycinamide formyltransferase, EC 2.1.2.2
   10-Formyltetrahydrofolate + N1-(5-Phospho-D-ribosyl)glycinamide <-> N2-Formyl-N1-(5-phospho-D-ribosyl)glycinamide + H+ + 5,6,7,8-Tetrahydrofolate  (cytosol)
   Genes: purN [ECDH10B_2666]

10. Phosphoribosylformylglycinamidine synthase, EC 6.3.5.3
   ATP + N2-Formyl-N1-(5-phospho-D-ribosyl)glycinamide + L-Glutamine + H2O -> ADP + 2-(Formamido)-N1-(5-phospho-D-ribosyl)acetamidine + L-Glutamate + H+ + Phosphate  (cytosol)
   Genes: purL [ECDH10B_2725]

11. Phosphoribosylaminoimidazole synthase, EC 6.3.3.1
   ATP + 2-(Formamido)-N1-(5-phospho-D-ribosyl)acetamidine -> ADP + 5-amino-1-(5-phospho-D-ribosyl)imidazole + 2 H+ + Phosphate  (cytosol)
   Genes: purM [ECDH10B_2665]

12. Phosphoribosylaminoimidazole carboxylase, EC 6.3.4.18
   5-amino-1-(5-phospho-D-ribosyl)imidazole + ATP + Bicarbonate -> 5-phosphoribosyl-5-carboxyaminoimidazole + ADP + H+ + Phosphate  (cytosol)
   Genes: purK [ECDH10B_0478]

13. Phosphoribosylaminoimidazolecarboxamide formyltransferase, EC 2.1.2.3
   10-Formyltetrahydrofolate + 5-Amino-1-(5-Phospho-D-ribosyl)imidazole-4-carboxamide <-> 5-Formamido-1-(5-phospho-D-ribosyl)imidazole-4-carboxamide + 5,6,7,8-Tetrahydrofolate  (cytosol)
   Genes: purH [ECDH10B_4195]

14. IMP cyclohydrolase, EC 2.1.2.3, 3.5.4.10
   H2O + IMP <-> 5-Formamido-1-(5-phospho-D-ribosyl)imidazole-4-carboxamide  (cytosol)
   Genes: purH [ECDH10B_4195]

15. GAR transformylase-T, EC 2.1.2.-
   ATP + Formate + N1-(5-Phospho-D-ribosyl)glycinamide -> ADP + N2-Formyl-N1-(5-phospho-D-ribosyl)glycinamide + H+ + Phosphate  (cytosol)
   Genes: purT [ECDH10B_1990]

16. Dihydroorotic acid (menaquinone-8)
   (S)-Dihydroorotate + Menaquinone 8 -> Menaquinol 8 + Orotate  (cytosol)
   Genes: pyrD [ECDH10B_1015]

17. Orotidine-5'-phosphate decarboxylase, EC 4.1.1.23
   H+ + Orotidine 5'-phosphate -> CO2 + UMP  (cytosol)
   Genes: pyrF [ECDH10B_1398]

18. Phosphoribosylaminoimidazolesuccinocarboxamide synthase, EC 6.3.2.6
   5-amino-1-(5-phospho-D-ribosyl)imidazole-4-carboxylate + L-Aspartate + ATP -> (S)-2-[5-Amino-1-(5-phospho-D-ribosyl)imidazole-4-carboxamido]succinate + ADP + H+ + Phosphate  (cytosol)
   Genes: purC [ECDH10B_2642]

19. Adenylosuccinate lyase, EC 4.3.2.2
   (S)-2-[5-Amino-1-(5-phospho-D-ribosyl)imidazole-4-carboxamido]succinate <-> 5-Amino-1-(5-Phospho-D-ribosyl)imidazole-4-carboxamide + Fumarate  (cytosol)
   Genes: purB [ECDH10B_1203]

20. Adenylsuccinate lyase, EC 4.3.2.2
   N6-(1,2-Dicarboxyethyl)-AMP <-> AMP + Fumarate  (cytosol)
   Genes: purB [ECDH10B_1203]

21. Fumarate dependent DHORD, EC 1.3.98.1
   (S)-Dihydroorotate + Fumarate -> Orotate + Succinate  (cytosol)

22. Phosphoribosylaminoimidazolesuccinocarboxamide synthase, EC 6.3.2.6
   5-amino-1-(5-phospho-D-ribosyl)imidazole-4-carboxylate + L-Aspartate + ATP <-> (S)-2-[5-Amino-1-(5-phospho-D-ribosyl)imidazole-4-carboxamido]succinate + ADP + H+ + Phosphate  (cytosol)
   Genes: purC [ECDH10B_2642]

23. Adenylosuccinate synthase, EC 6.3.4.4
   L-Aspartate + GTP + IMP -> N6-(1,2-Dicarboxyethyl)-AMP + GDP + 2 H+ + Phosphate  (cytosol)
   Genes: purA [ECDH10B_4372]

24. GMP reductase, EC 1.7.1.7
   GMP + 2 H+ + NADPH -> IMP + NADP+ + Ammonium  (cytosol)
   Genes: guaC [ECDH10B_0085]

25. IMP dehydrogenase, EC 1.1.1.205
   H2O + IMP + NAD+ -> H+ + NADH + Xanthosine 5'-phosphate  (cytosol)
   Genes: guaB [ECDH10B_2674]

26. GMP synthase, EC 6.3.5.2
   ATP + L-Glutamine + H2O + Xanthosine 5'-phosphate -> AMP + L-Glutamate + GMP + 2 H+ + Diphosphate  (cytosol)
   Genes: guaA [ECDH10B_2673]

Genes: purB, purA, purH, purK, purE, pyrG, pyrI, pyrB, pyrD, pyrC, purN, purT, purF, guaC, guaA, guaB, pyrF, pyrE, purD, purM, purC, purL

Subsystem: Purine and Pyrimidine Biosynthesis